Reaction: N-acetyl-D-galactosamine (MNXM1105933) + sulfate (MNXM58) + Chondroitin sulfate D (GlcNAc6S-GlcA2S), degradation product 2 (MNXM8406) = Chondroitin sulfate D (GlcNAc6S-GlcA2S), free chain (MNXM8409) + 2 H2O (WATER)
Not balanced or not checked.
Compounds:
- N-acetyl-D-galactosamine (MNXM1105933; chebi:28037), C8H15NO6, charge 0, SMILES CC(=O)N[C@H]1C(O)O[C@H](CO)[C@H](O)[C@@H]1O
- sulfate (MNXM58; chebi:16189), O4S, charge -2, SMILES O=S(=O)([O-])[O-]
- Chondroitin sulfate D (GlcNAc6S-GlcA2S), degradation product 2 (MNXM8406; biggM:cs_d_deg2)
- Chondroitin sulfate D (GlcNAc6S-GlcA2S), free chain (MNXM8409; biggM:cs_d)
- H2O (WATER; mnx:WATER), H2O, charge 0, SMILES [H]O[H]

The same reaction in each source database:
- BiGG: N-Acetyl-D-galactosamine + Chondroitin sulfate D (GlcNAc6S-GlcA2S), degradation product 2 + H+ + Sulfate = Chondroitin sulfate D (GlcNAc6S-GlcA2S), free chain + 2 H2O H2O

Names: Beta-N-acetylhexosaminidase A, lysosomal

Source identifiers: BiGG NACHEXA5ly
MetaNetX MNXR101853
